Reaction: O2 + 2-Oxoglutarate + cis-3,4-Leucopelargonidin <-> H2O + CO2 + Succinate + Dihydrokaempferol (SABIO-RK)